Organism: Mus musculus

Ligands in cell-cell communication lists:
Sema3a (Semaphorin-3A): listed by Baccin 2020, Cain 2020, CellTalkDB, ConnectomeDB2025, NicheNet v1, OmniPath ligrecextra, Skelly 2018; stimulation; secreted ligand; curators' verdict: not expressed; PMID 10934324, 11239433, 23104057, 10679438
Sema6a (Semaphorin-6A): listed by Cain 2020, CellChatDB v2, CellTalkDB, ConnectomeDB2025, LIANA mouse consensus, OmniPath ligrecextra, Skelly 2018; SEMA6 signalling; cell-cell contact; PMID 27533782, 27301906, 20881961, 20877282, 18327254, 25335892, 26633812
Farp2 (FERM, ARHGEF and pleckstrin domain-containing protein 2): listed by Cain 2020, LIANA mouse consensus, OmniPath ligrecextra, Skelly 2018; PMID 32196115
Sema6b (Semaphorin-6B): listed by CellChatDB v2, ConnectomeDB2025, LIANA mouse consensus; SEMA6 signalling; cell-cell contact; inferred from the human pair; PMID 27533782, 25209245
Gpha2 (Glycoprotein hormone alpha-2): listed by NicheNet v1; predicted
Sema3b (Semaphorin-3B): listed by ConnectomeDB2025; inferred from the human pair; PMID 25335892
Sema3f (Semaphorin-3F): listed by ConnectomeDB2025; inferred from the human pair; PMID 11239433
Sema4d (Semaphorin-4D): listed by CellTalkDB; PMID 20881961
Sema5a (Semaphorin-5A): listed by ConnectomeDB2025; inferred from the human pair; PMID 25313870
Sema6d (Semaphorin-6D): listed by NicheNet v1; predicted
Tnf (Tumor necrosis factor): listed by NicheNet v1; predicted

Receptor: Plxna2
Protein name: Plexin-A2